1-methyl-3-[4-(propan-2-yl)phenyl]urea (cpd41209) in ModelSEED biochemistry

formula C11H16N2O, charge 0; SMILES CNC(=O)Nc1ccc(C(C)C)cc1; InChIKey DOULWWSSZVEPIN-UHFFFAOYSA-N

Synonyms: N-methyl-N'-[4-(propan-2-yl)phenyl]urea; N'-(isopropylphenyl)-N-methylurea

MetaCyc CPD-23265; ChEBI 83468

Formed in:
- O2 + 2 H+ + Isoproturon + 2 reduced [2Fe-2S]-[ferredoxin] <=> H2O + Formaldehyde + 1-methyl-3-[4-(propan-2-yl)phenyl]urea + 2 oxidized [2Fe-2S]-[ferredoxin] (rxn55943)
- O2 + 2 H+ + Isoproturon + 2 Reduced-ferredoxins <=> H2O + Formaldehyde + 2 Oxidized-ferredoxins + 1-methyl-3-[4-(propan-2-yl)phenyl]urea (rxn58594)